The TGFB signalling pathway by miRNAs
SMADS-Mediate Molecular Mechanisms in Sjögren’s Syndrome. Margherita Sisto, et al. Int J Mol Sci. 2021 Mar;22(6):3203. PMC8004153, F4

Modulation of the TGF-β signalling pathway by miRNAs. In response to TGF-β signal, the expression of a cohort of miRNAs is modulated. Several miRNAs are involved in the process of EMT-dependent tissue fibrosis by targeting components of the TGF-β signalling pathway.

Possible Homo sapiens genes, matched automatically to the figure's text: TGFBR1, TGFBR3, SMAD2, SMAD3, MIR300, SMAD4, MIR609
